Regulon: CsoR regulon
Organism: Paenibacillus sp. JDR-2
Source: RegPrecise 3
Regulator type: Transcription factor
Regulation mode: repressor
Size: 7 genes in 3 operons
Method: comparative genomics reconstruction; positions are relative to the first gene's start codon
Biological process: Copper resistance
Effector: Copper ion, (Cu+)
Regulator family: CsoR
Regulator locus tag: Pjdr2_5324
Regulog: CsoR - Bacillales

Regulated operons:
Operon copA
  Site: ATACCCCCAGTAGGTAT at -85 (score 5.2)
  copA (Pjdr2_2774): Copper-translocating P-type ATPase (EC 3.6.3.4)
Operon csoR-copZ
  Sites: ATACCCCTAGGGGGTAT at -59 (score 5.9); ATACCCCCTGGAGGTAT at -23 (score 5.6)
  csoR (Pjdr2_5324): Transcriptional repressor of copper utilisation, RcnR family
  copZ (Pjdr2_5323): Copper insertion chaperone and transporter component
Operon Pjdr2_3010-Pjdr2_3011-ydhK-yoxB
  Site: ATACCCATGGGGGGTAT at -69 (score 5.5)
  Pjdr2_3010: Two component transcriptional regulator, winged helix family
  Pjdr2_3011: Two-component sensor histidine kinase
  ydhK (Pjdr2_3012): Hypothetical protein
  yoxB (Pjdr2_3013): Hypothetical protein
